MNXR169117: reaction in the MetaNetX namespace

Reaction: N-hexanoyl-(4R)-hydroxysphinganine (MNXM163459) + ATP (MNXM3) = N-hexanoyl-(4R)-hydroxysphinganine-1-phosphate (MNXM163460) + H(+) (MNXM1) + ADP (MNXM40333)
Mass and charge balanced.
Compounds:
- N-hexanoyl-(4R)-hydroxysphinganine (MNXM163459; chebi:88095), C24H49NO4, charge 0, SMILES CCCCCCCCCCCCCC[C@@H](O)[C@@H](O)[C@H](CO)NC(=O)CCCCC
- ATP (MNXM3; chebi:30616), C10H12N5O13P3, charge -4, SMILES NC1=NC=NC2=C1N=CN2[C@@H]1O[C@H](COP(=O)([O-])OP(=O)([O-])OP(=O)([O-])[O-])[C@@H](O)[C@H]1O
- N-hexanoyl-(4R)-hydroxysphinganine-1-phosphate (MNXM163460; chebi:88096), C24H48NO7P, charge -2, SMILES CCCCCCCCCCCCCC[C@@H](O)[C@@H](O)[C@H](COP(=O)([O-])[O-])NC(=O)CCCCC
- H(+) (MNXM1; mnx:PROTON), H, charge 1, SMILES [H+]
- ADP (MNXM40333; chebi:456216), C10H12N5O10P2, charge -3, SMILES NC1=NC=NC2=C1N=CN2[C@@H]1O[C@H](COP(=O)([O-])OP(=O)([O-])[O-])[C@@H](O)[C@H]1O

The same reaction in each source database:
- Rhea 47916: N-hexanoyl-(4R)-hydroxysphinganine + ATP = N-hexanoyl-(4R)-hydroxysphinganine-1-phosphate + ADP + H(+)
